Col7a1 (MGI:MGI:88462)
Organism: Mus musculus
Type: Gene Ontology causal activity model

Other statements:
- Col7a1 (located in basement membrane (part of embryo)) [direct assay: PMID 18757743]
- Col7a1 (located in basement membrane (part of skin)) [direct assay: PMID 19651211]